MNXR173153: D-Galactose:NADP+ 1-oxidoreductase

Reaction: beta-D-galactose + NADP(+) = H(+) + D-galactono-1,4-lactone + NADPH
Mass and charge balanced.
EC numbers: 1.1.1.120 (galactose 1-dehydrogenase (NADP(+)))

The same reaction in each source database:
- ModelSEED rxn15130 (D-Galactose:NADP+ 1-oxidoreductase; D-galactose dehydrogenase (NADP+); D-galactose:NADP+ 1-oxidoreductase; R01097; galactose 1-dehydrogenase (NADP); galactose 1-dehydrogenase (NADP+)): NADP + beta D-Galactose = NADPH + H+ + D-Galactono-1,4-lactone
